Left side:
- N(tele)-methyl-L-histidine [Nτ-methyl-L-histidine zwitterion]: CHEBI:192560; formula C7H11N3O2, charge 0; SMILES Cn1cnc(C[C@H]([NH3+])C(=O)[O-])c1
Right side:
- N(tele)-methyl-trans-urocanate [Nτ-methyl-trans-urocanate]: CHEBI:192561; formula C7H7N2O2, charge -1; SMILES Cn1cnc(/C=C/C(=O)[O-])c1
- NH4(+) [ammonium]: CHEBI:28938; formula H4N, charge 1; SMILES [NH4+]
Reaction SMILES (left to right): CN1C=NC(C[C@H]([NH3+])C(=O)[O-])=C1>>CN1C=NC(/C=C/C(=O)[O-])=C1.[H][N+]([H])([H])[H]
Status: approved, chemically balanced.

Enzymes curated in Swiss-Prot (1 proteins, 1 organisms):
- Siminovitchia terrae (Bacillus terrae): D5F11_003095, N(tele)-methylhistidine ammonia-lyase (A0A429XC68; physiological direction left-to-right; experimental; PMID:35758414)

Literature: PMID:35758414

These participants make up RHEA:83943: N(tele)-methyl-L-histidine = N(tele)-methyl-trans-urocanate + NH4(+)
